EC 2.5.1.80: 7-dimethylallyltryptophan synthase (BRENDA) (part 1 of 2)
Reaction: dimethylallyl diphosphate + L-tryptophan = diphosphate + 7-(3-methylbut-2-enyl)-L-tryptophan
Class: Transferases > Transferring alkyl or aryl groups, other than methyl groups > Transferring alkyl or aryl groups, other than methyl groups (only sub-subclass identified to date)
Synonyms: 7-dimethylallyl tryptophan synthase, 7-dimethylallyltryptophan synthase, 7-DMATS, 7-DMATSNeo, ANI_1_660114, CAK41583, dimethylallyltryptophan synthase, tryptophan C7-prenyltransferase
MetaCyc pathways: wighteone and luteone biosynthesis

Kremer, A.; Li, S.M. Potential of a 7-dimethylallyltryptophan synthase as a tool for production of prenylated indole derivatives (2008), Appl. Microbiol. Biotechnol., 79, 951-961.
Organisms: Aspergillus fumigatus
Protein: etpPT (Q4WYG3) (isoform 7-DMATS)
Substrates and products: dimethylallyl diphosphate + 1-methyl-L-tryptophan -> diphosphate + 1-methyl-7-(3-methylbut-2-enyl)-L-tryptophan (product: 35.8% of the yield with L-tryptophan); dimethylallyl diphosphate + 11-methyl-DL-tryptophan -> diphosphate + 11-methyl-DL-7-(gamma,gamma-dimethylallyl)tryptophan (product: 19.1% of the yield with L-tryptophan); dimethylallyl diphosphate + 4-methyl-DL-tryptophan -> diphosphate + 4-methyl-7-(3-methylbut-2-enyl)-DL-tryptophan (product: 89.4% of the yield with L-tryptophan); dimethylallyl diphosphate + 5-bromo-DL-tryptophan -> diphosphate + 5-bromo-7-(3-methylbut-2-enyl)-DL-tryptophan (product: 7.2% of the yield with L-tryptophan); dimethylallyl diphosphate + 5-fluoro-L-tryptophan -> diphosphate + 5-fluoro-7-(3-methylbut-2-enyl)-L-tryptophan (product: 10.7% of the yield with L-tryptophan); dimethylallyl diphosphate + 5-hydroxy-L-tryptophan -> diphosphate + 5-hydroxy-7-(3-methylbut-2-enyl)-L-tryptophan (product: 26.7% of the yield with L-tryptophan); dimethylallyl diphosphate + 5-methoxy-DL-tryptophan -> diphosphate + 5-methoxy-7-(3-methylbut-2-enyl)-DL-tryptophan (product: 13.3% of the yield with L-tryptophan); dimethylallyl diphosphate + 5-methyl-DL-tryptophan -> diphosphate + 5-methyl-7-(3-methylbut-2-enyl)-DL-tryptophan (product: 74.8% of the yield with L-tryptophan); dimethylallyl diphosphate + 6-fluoro-DL-tryptophan -> diphosphate + 6-fluoro-7-(3-methylbut-2-enyl)-DL-tryptophan (product: 33.7% of the yield with L-tryptophan); dimethylallyl diphosphate + 6-methyl-DL-tryptophan -> diphosphate + 6-methyl-7-(3-methylbut-2-enyl)-DL-tryptophan (product: 19.8% of the yield with L-tryptophan); dimethylallyl diphosphate + 7-methyl-DL-tryptophan -> diphosphate + 7-(3-methylbut-2-enyl)-DL-tryptophan + ? (product: 0.3% of the yield with L-tryptophan); dimethylallyl diphosphate + D-tryptophan -> diphosphate + D-7-(3-methylbut-2-enyl)-tryptophan (product: 11.8% of the yield with L-tryptophan); dimethylallyl diphosphate + DL-indole-3-lactic acid -> diphosphate + 7-(3-methylbut-2-enyl)-DL-indole-3-lactic acid (product: 4.3% of the yield with L-tryptophan); dimethylallyl diphosphate + indole-3-acetic acid -> diphosphate + 7-(3-methylbut-2-enyl)-indole-3-acetic acid (product: 10.8% of the yield with L-tryptophan); dimethylallyl diphosphate + indole-3-butyric acid -> diphosphate + 7-(3-methylbut-2-enyl)-indole-3-butyric acid (product: 9.1% of the yield with L-tryptophan); dimethylallyl diphosphate + indole-3-propionic acid -> diphosphate + 7-(3-methylbut-2-enyl)-indole-3-propionic acid (product: 8.5% of the yield with L-tryptophan); dimethylallyl diphosphate + indole-3-pyruvic acid -> diphosphate + 7-(3-methylbut-2-enyl)-indole-3-pyruvic acid (product: 4.8% of the yield with L-tryptophan); dimethylallyl diphosphate + L-beta-homotryptophan -> diphosphate + 7-(3-methylbut-2-enyl)-L-beta-homotryptophan (product: 28.2% of the yield with L-tryptophan); dimethylallyl diphosphate + L-tryptophan -> diphosphate + L-7-(3-methylbut-2-enyl)-tryptophan; dimethylallyl diphosphate + L-tryptophan hydroxamate -> diphosphate + L-7-(gamma,gamma-dimethylallyl)tryptophan hydroxamate (product: 4.6% of the yield with L-tryptophan); dimethylallyl diphosphate + L-tryptophan methyl ester -> diphosphate + 7-(3-methylbut-2-enyl)-L-tryptophan methyl ester (product: 7.2% of the yield with L-tryptophan); dimethylallyl diphosphate + N-acetyl-DL-tryptophan -> diphosphate + N-acetyl-DL-7-(gamma,gamma-dimethylallyl)tryptophan (product: 7.7% of the yield with L-tryptophan); dimethylallyl diphosphate + Nalpha-methyl-L-tryptophan -> diphosphate + Nalpha-methyl-L-7-(gamma,gamma-dimethylallyl)tryptophan (i.e. L-abrine; product: 82.2% of the yield with L-tryptophan); dimethylallyl diphosphate + tryptamine -> diphosphate + 7-(3-methylbut-2-enyl)-tryptamine (product: 7.5% of the yield with L-tryptophan)
Subunits: monomer (1 * 50000, SDS-PAGE, 1 * 54000, calculated, His-tagged recombinant protein)
Molecular weight: 50000 Da (1 * 50000, SDS-PAGE, 1 * 54000, calculated, His-tagged recombinant protein); 54000 Da (1 * 50000, SDS-PAGE, 1 * 54000, calculated, His-tagged recombinant protein); 65000 Da (gel filtration)
Stability: 37°C, absence of substrate, 16 h, 80% residual activity
Cloning: expression in Escherichia coli, His-tagged protein
Names used: 7-DMATS

Kremer, A.; Westrich, L.; Li, S.M. A 7-dimethylallyltryptophan synthase from Aspergillus fumigatus: overproduction, purification and biochemical characterization (2007), Microbiology, 153, 3409-3416.
Organisms: Aspergillus fumigatus
Protein: etpPT (Q4WYG3)
Substrates and products: dimethylallyl diphosphate + cyclo-L-Trp-Gly -> diphosphate + cyclo-L-7-(3-methylbut-2-enyl)-Trp-Gly (product: 1.8% of the activity with L-tryptophan); dimethylallyl diphosphate + D-tryptophan -> diphosphate + D-7-(3-methylbut-2-enyl)-tryptophan (product: 15.5% of the activity with L-tryptophan); dimethylallyl diphosphate + L-Trp-Gly -> diphosphate + L-7-(3-methylbut-2-enyl)-Trp-Gly (product: 10.9% of the activity with L-tryptophan); dimethylallyl diphosphate + L-tryptophan -> diphosphate + L-7-(3-methylbut-2-enyl)-tryptophan; no substrate: geranyl diphosphate, L-phenylalanine, L-tyrosine
Metals and ions: Ca2+ (slight stimulation); addition of divalent cations is not required
KM: 0.067 mM for dimethylallyl diphosphate (pH 7.5, 37°C); 0.137 mM for L-tryptophan (pH 7.5, 37°C)
Subunits: x * 53000, calculated
Molecular weight: 53000 Da (x * 53000, calculated)
Cloning: expression in Escherichia coli, His-tagged protein
Purification: recombinant protein

Ruan, H.L.; Stec, E.; Li, S.M. Production of diprenylated indole derivatives by tandem incubation of two recombinant dimethylallyltryptophan synthases (2009), Arch. Microbiol., 191, 791-795.
Organisms: Aspergillus fumigatus
Protein: two dimethylallyltryptophan synthases, FgaPT2 and 7-DMATS (EC 2.5.1.34 and EC 2.5.1.80), which catalyse the prenylation of L-tryptophan at positions C4 and C7, respectively, are identified in Aspergillus fumigatus
Substrates and products: dimethylallyl diphosphate + 11-methyl-DL-tryptophan -> ? (tandem incubation of dimethylallyltryptophan synthases FgaPT2 and 7-DMATS (EC 2.5.1.34 and EC 2.5.1.80) leads to the production of diprenylated indole derivatives. Yield of diprenylated product: 33.5% (FgaPT2 followed by 7-DMATS), 4.8% (7-DMATS followed by FgaPT2)); dimethylallyl diphosphate + 5-methoxy-DL-tryptophan -> ? (tandem incubation of dimethylallyltryptophan synthases FgaPT2 and 7-DMATS (EC 2.5.1.34 and EC 2.5.1.80) leads to the production of diprenylated indole derivatives. Yield of diprenylated product: 10.3% (FgaPT2 followed by 7-DMATS), 3.5% (7-DMATS followed by FgaPT2)); dimethylallyl diphosphate + 5-methyl-DL-tryptophan -> ? (tandem incubation of dimethylallyltryptophan synthases FgaPT2 and 7-DMATS (EC 2.5.1.34 and EC 2.5.1.80) leads to the production of diprenylated indole derivatives. Yield of diprenylated product: 24.3% (FgaPT2 followed by 7-DMATS), 0.9% (7-DMATS followed by FgaPT2)); dimethylallyl diphosphate + 6-methyl-DL-tryptophan -> ? (tandem incubation of dimethylallyltryptophan synthases FgaPT2 and 7-DMATS (EC 2.5.1.34 and EC 2.5.1.80) leads to the production of diprenylated indole derivatives. Yield of diprenylated product: 2.6% (FgaPT2 followed by 7-DMATS), 1.5% (7-DMATS followed by FgaPT2)); dimethylallyl diphosphate + D-tryptophan -> ? (tandem incubation of dimethylallyltryptophan synthases FgaPT2 and 7-DMATS (EC 2.5.1.34 and EC 2.5.1.80) leads to the production of diprenylated indole derivatives. Yield of diprenylated product: 4.3% (FgaPT2 followed by 7-DMATS), 2.6% (7-DMATS followed by FgaPT2)); dimethylallyl diphosphate + DL-indole-3-lactic acid -> ? (tandem incubation of dimethylallyltryptophan synthases FgaPT2 and 7-DMATS (EC 2.5.1.34 and EC 2.5.1.80) leads to the production of diprenylated indole derivatives. Yield of diprenylated product: 35.7% (FgaPT2 followed by 7-DMATS), 16.7% (7-DMATS followed by FgaPT2)); dimethylallyl diphosphate + L-abrine -> ? (tandem incubation of dimethylallyltryptophan synthases FgaPT2 and 7-DMATS (EC 2.5.1.34 and EC 2.5.1.80) leads to the production of diprenylated indole derivatives. Yield of diprenylated product: 92.7% (FgaPT2 followed by 7-DMATS), 11.3% (7-DMATS followed by FgaPT2)); dimethylallyl diphosphate + L-beta-homotryptophan -> ? (tandem incubation of dimethylallyltryptophan synthases FgaPT2 and 7-DMATS (EC 2.5.1.34 and EC 2.5.1.80) leads to the production of diprenylated indole derivatives. Yield of diprenylated product: 31.5% (FgaPT2 followed by 7-DMATS), 6.6% (7-DMATS followed by FgaPT2)); dimethylallyl diphosphate + L-tryptophan -> ? (tandem incubation of dimethylallyltryptophan synthases FgaPT2 and 7-DMATS (EC 2.5.1.34 and EC 2.5.1.80) leads to the production of diprenylated indole derivatives. Yield of diprenylated product: 89.7% (FgaPT2 followed by 7-DMATS), 20% (7-DMATS followed by FgaPT2)); dimethylallyl diphosphate + tryptamine -> ? (tandem incubation of dimethylallyltryptophan synthases FgaPT2 and 7-DMATS (EC 2.5.1.34 and EC 2.5.1.80) leads to the production of diprenylated indole derivatives. Yield of diprenylated product: 11% (FgaPT2 followed by 7-DMATS), 6.3% (7-DMATS followed by FgaPT2))
Cloning: expressed as a recombinant protein
Application: biotechnology (the combination of the two dimethylallyltryptophan synthases FgaPT2 and 7-DMATS (EC 2.5.1.34 and EC 2.5.1.80) can be successfully used for chemoenzymatic synthesis of the diprenylated derivatives. The potential of recombinant enzymes from secondary metabolite biosynthesis as promising tools for the production of designed compounds is demonstrated)
Names used: 7-DMATS; dimethylallyltryptophan synthase

Yu, X.; Xie, X.; Li, S.M. Substrate promiscuity of secondary metabolite enzymes: prenylation of hydroxynaphthalenes by fungal indole prenyltransferases (2011), Appl. Microbiol. Biotechnol., 92, 737-748.
Organisms: Aspergillus fumigatus
Natural substrates and products: dimethylallyl diphosphate + L-tryptophan -> diphosphate + 7-(3-methylbut-2-enyl)-L-tryptophan
Substrates and products: dimethylallyl diphosphate + 1,6-dihydroxynaphthalene -> diphosphate + 4-(3-methylbut-2-en-1-yl)naphthalene-1,6-diol; dimethylallyl diphosphate + 1,7-dihydroxynaphthalene -> diphosphate + 4-(3-methylbut-2-en-1-yl)naphthalene-1,7-diol; dimethylallyl diphosphate + 1-naphthol -> diphosphate + 4-(3-methylbut-2-en-1-yl)naphthalen-1-ol; dimethylallyl diphosphate + 2,6-dihydroxynaphthalene -> diphosphate + 1-(3-methylbut-2-en-1-yl)naphthalene-2,6-diol; dimethylallyl diphosphate + 2,7-dihydroxynaphthalene -> diphosphate + 1-(3-methylbut-2-en-1-yl)naphthalene-2,7-diol + 3-(3-methylbut-2-en-1-yl)naphthalene-2,7-diol + 7-[(3-methylbut-2-en-1-yl)oxy]naphthalen-2-ol + 1,6-bis(3-methylbut-2-en-1-yl)naphthalene-2,7-diol (product: 1-(3-methylbut-2-en-1-yl)naphthalene-2,7-diol is the major product); substrate specificity of 7-DMATS, overview
Metals and ions: Mg2+ (required)
Function: evolution (the enzyme belongs to the DMATS superfamily)
pH optimum: 7.5 (assay at)
Temperature optimum: 30 °C (assay at)
Cloning: expression of His-tagged 7-DMATS in Escherichia coli strains XL1 Blue or M15 or in Saccharomyces cerevisiae strain INVSc1
Purification: recombinant His-tagged 7-DMATS from Escherichia coli strains XL1 Blue or M15 or from Saccharomyces cerevisiae strain INVSc1 by nickel affinity chromatography
Application: drug development (7-DMATS catalyzes regio- and stereospecific prenylations and can be used as efficient catalysts for chemoenzymatic synthesis of prenylated compounds, which can be then tested for their biological activities in drug discovery and development programs); synthesis (7-DMATS catalyzes regio- and stereospecific prenylations and can be used as efficient catalysts for chemoenzymatic synthesis of prenylated compounds)
Names used: 7-dimethylallyltryptophan synthase; 7-DMATS

Yu, X.; Li, S.M. Prenylation of flavonoids by using a dimethylallyltryptophan synthase, 7-DMATS, from Aspergillus fumigatus (2011), ChemBioChem, 12, 2280-2283.
Organisms: Aspergillus fumigatus
Natural substrates and products: dimethylallyl diphosphate + L-tryptophan -> diphosphate + 7-(3-methylbut-2-enyl)-L-tryptophan
Substrates and products: dimethylallyl diphosphate + apigenin -> diphosphate + ?; dimethylallyl diphosphate + biochanin A -> diphosphate + gancaonin A (15.9% activity compared to substrate L-tryptophan); dimethylallyl diphosphate + eriodictyol -> diphosphate + 6-(3-methylbut-2-enyl)eriodictyol (19.0% activity compared to substrate L-tryptophan); dimethylallyl diphosphate + genistein -> diphosphate + wighteone (10.4% activity compared to substrate L-tryptophan); dimethylallyl diphosphate + hesperetin -> diphosphate + sigmoidin B (1.4% activity compared to substrate L-tryptophan); dimethylallyl diphosphate + L-tryptophan -> diphosphate + 7-(3-methylbut-2-enyl)-L-tryptophan (L-tryptophan is the preferred substrate); dimethylallyl diphosphate + luteolin -> diphosphate + ?; dimethylallyl diphosphate + naringenin -> diphosphate + 6-(3-methylbut-2-enyl)naringenin (1.4% activity compared to substrate L-tryptophan); dimethylallyl diphosphate + phloretin -> diphosphate + 6-dimethylallyl-5,7,9,1'-tetrahydroxydihydrochalcone (17.4% activity compared to substrate L-tryptophan); 7-DMATS substrate specificity with flavonoid compounds, overview. Chalcones, isoflavonoids, and flavanones are much better accepted than flavones and flavonols
Inhibitors (-): phloretin (shows substrate inhibition at 1 mM or higher concentrations)
KM: 0.07 mM for Biochanin A (pH not specified in the publication, 37°C); 0.13 mM for phloretin (pH not specified in the publication, 37°C); 0.14 mM for L-tryptophan (pH and temperature not specified in the publication); 0.16 mM for genistein (pH not specified in the publication, 37°C); 0.99 mM for naringenin (pH not specified in the publication, 37°C); 1.1 mM for hesperetin (pH not specified in the publication, 37°C); 1.26 mM for eriodictyol (pH not specified in the publication, 37°C)
kcat: 0.019 s-1 for Biochanin A (pH not specified in the publication, 37°C); 0.023 s-1 for naringenin (pH not specified in the publication, 37°C); 0.026 s-1 for hesperetin (pH not specified in the publication, 37°C); 0.027 s-1 for genistein (pH not specified in the publication, 37°C); 0.036 s-1 for phloretin (pH not specified in the publication, 37°C); 0.23 s-1 for L-tryptophan (pH and temperature not specified in the publication); 0.39 s-1 for eriodictyol (pH not specified in the publication, 37°C)
kcat/KM: 0.023 mM-1 s-1 for naringenin (pH not specified in the publication, 37°C); 0.024 mM-1 s-1 for hesperetin (pH not specified in the publication, 37°C); 0.171 mM-1 s-1 for genistein (pH not specified in the publication, 37°C); 0.261 mM-1 s-1 for Biochanin A (pH not specified in the publication, 37°C); 0.286 mM-1 s-1 for phloretin (pH not specified in the publication, 37°C); 0.312 mM-1 s-1 for eriodictyol (pH not specified in the publication, 37°C); 1.643 mM-1 s-1 for L-tryptophan (pH and temperature not specified in the publication)
Function: evolution (the enzyme belongs to the DMATS superfamily, 7-DMATS has a more flexible substrate specificity towards flavonoid compounds than other fungal prenyltransferases)
Temperature optimum: 37 °C (assay at)
Cloning: 7-DMATS expression in Escherichia coli
Names used: 7-DMATS; dimethylallyltryptophan synthase

Yu, X.; Li, S.M. Prenyltransferases of the dimethylallyltryptophan synthase superfamily (2012), Methods Enzymol., 516, 259-278.
Organisms: Aspergillus clavatus, Aspergillus fischeri
Natural substrates and products: dimethylallyl diphosphate + L-tryptophan -> diphosphate + 7-(3-methylbut-2-enyl)-L-tryptophan [Aspergillus fischeri, Aspergillus clavatus]
Substrates and products: dimethylallyl diphosphate + L-tryptophan -> diphosphate + 7-(3-methylbut-2-enyl)-L-tryptophan (7-DMATS accept L-tryptophan as substrate and prenylate it at C-7) [Aspergillus fischeri, Aspergillus clavatus]; 7-DMATS catalyzes regio- and stereospecific prenylations, assay conditions with different substrates, detailed overview [Aspergillus fischeri, Aspergillus clavatus]
Metals and ions: Ca2+ (required) [Aspergillus fischeri, Aspergillus clavatus]
KM: kinetics analyis, overview [Aspergillus fischeri, Aspergillus clavatus]
Function: evolution (the enzyme belongs to the DMATS superfamily. The members of the DMATS superfamily contain no DDxxD motifs, which are essential for binding of prenyl diphosphate via metal ions, for example, Mg2+ or Mn2+, in trans prenyltransferases) [Aspergillus fischeri, Aspergillus clavatus]
Source tissue: mycelium [Aspergillus clavatus]
pH optimum: 7.5 (assay at) [Aspergillus fischeri, Aspergillus clavatus]
Temperature optimum: 30-37 °C (assay at) [Aspergillus fischeri, Aspergillus clavatus]
Cloning: expression of His-tagged 7-DMATS in Escherichia coli strains XL1 Blue or M15 or in Saccharomyces cerevisiae strain INVSc1 [Aspergillus fischeri, Aspergillus clavatus]
Purification: recombinant His-tagged 7-DMATS from Escherichia coli strains XL1 Blue or M15 or from Saccharomyces cerevisiae strain INVSc1 by nickel affinity chromatography [Aspergillus fischeri, Aspergillus clavatus]
Application: drug development (7-DMATS catalyzes regio- and stereospecific prenylations and can be used as efficient catalysts for chemoenzymatic synthesis of prenylated compounds, which can be then tested for their biological activities in drug discovery and development programs) [Aspergillus fischeri, Aspergillus clavatus]; synthesis (7-DMATS catalyzes regio- and stereospecific prenylations and can be used as efficient catalysts for chemoenzymatic synthesis of prenylated compounds) [Aspergillus fischeri, Aspergillus clavatus]
Names used: 7-DMATS [Aspergillus fischeri, Aspergillus clavatus]; dimethylallyltryptophan synthase [Aspergillus fischeri, Aspergillus clavatus]

Fan, A.; Chen, H.; Wu, R.; Xu, H.; Li, S.M. A new member of the DMATS superfamily from Aspergillus niger catalyzes prenylations of both tyrosine and tryptophan derivatives (2014), Appl. Microbiol. Biotechnol., 98, 10119-10129.
Organisms: Aspergillus niger
Protein: An13g01840 (A2R1N3) (gene An13g01840 or ANI_1_660114)
Substrates and products: dimethylallyl diphosphate + 4-methyl-DL-tryptophan -> diphosphate + 7-(3-methylbut-2-enyl)-4-methyl-DL-tryptophan; dimethylallyl diphosphate + 5-methoxy-DL-tryptophan -> diphosphate + 7-(3-methylbut-2-enyl)-5-methoxy-DL-tryptophan; dimethylallyl diphosphate + 5-methyl-DL-tryptophan -> diphosphate + 7-(3-methylbut-2-enyl)-5-methyl-DL-tryptophan; dimethylallyl diphosphate + 6-methyl-DL-tryptophan -> diphosphate + 7-(3-methylbut-2-enyl)-6-methyl-DL-tryptophan; dimethylallyl diphosphate + L-abrine -> diphosphate + ?; dimethylallyl diphosphate + L-beta-homotryptophan -> diphosphate + 7-(3-methylbut-2-enyl)-L-beta-homotryptophan; dimethylallyl diphosphate + L-tryptophan -> diphosphate + 7-(3-methylbut-2-enyl)-L-tryptophan; the enzyme catalyzes O-prenylation of L-tyrosine, EC 2.5.1.122, and also accepts 4-amino-L-phenylalanine for an N-prenylation and L-tryptophan for a C7-prenylation, EC 2.5.1.80. HRMS analysis of the enzyme product, overviews. 7-Prenylation substrate specificity, overview. No activity with D-tryptophan
Metals and ions: Ca2+ (activates); Mg2+ (activates); no significant effects on enzyme activity by K+, Na+, Mg2+, Mn2+, Co2+, or EDTA
Inhibitors (-): Cu2+ (strong inhibition); Zn2+ (slight inhibition)
KM: 0.19 mM for L-tryptophan (pH 7.5, 37°C); 0.71 mM for dimethylallyl diphosphate (pH 7.5, 37°C)
kcat: 0.0053 s-1 for L-tryptophan (pH 7.5, 37°C)
Function: evolution (the enzyme is a member of the DMATS superfamily)
Source tissue: mycelium
Subunits: x * 53500, recombinant His6-tagged enzyme, SDS-PAGE, x * 52700, about, sequence calculation
Molecular weight: 52700 Da; 53500 Da; 228000 Da (recombinant His6-tagged enzyme, gel filtration)
pH optimum: 7.5 (assay at)
Temperature optimum: 37 °C (assay at)
Cloning: gene An13g01840, DNA and amino acid sequence determination and analysis, overexpression of His6-tagged enzyme in Escherichia coli strain SoluBL21, subcloning in Escherichia coli strain XL1 BlueMRF'
Purification: recombinant His6-tagged enzyme from Escherichia coli strain BL21 to near homogeneity by nickel affinity chromatography and desalting gel filtration
Names used: 7-DMATS; ANI_1_660114; CAK41583

Winkelblech, J.; Liebhold, M.; Gunera, J.; Xie, X.; Kolb, P.; Li, S. Tryptophan C5-, C6- and C7-prenylating enzymes displaying a preference for C-6 of the indole ring in the presence of unnatural dimethylallyl diphosphate analogues (2015), Adv. Synth. Catal., 357, 975-986.
Organisms: Aspergillus fumigatus
Protein: etpPT (Q4WYG3) (gene 7-DMATS)
Substrates and products: the tryptophan C7-prenyltransferase 7-DMATS from Aspergillus fumigatus accepts very poorly methylallyl diphosphate and 2-pentenyl diphosphate as substrates, it shows low activity in the presence of unnatural dimethylallyl diphosphate analogues
Names used: 7-DMATS

Mai, P.; Zocher, G.; Ludwig, L.; Stehle, T.; Li, S. Actions of tryptophan prenyltransferases toward fumiquinazolines and their potential application for the generation of prenylated derivatives by combining chemical and chemoenzymatic syntheses (2016), Adv. Synth. Catal., 358, 1639 -1653.
Organisms: Aspergillus fumigatus, Aspergillus fumigatus ATCC MYA-4609
Protein: etpPT (Q4WYG3) [Aspergillus fumigatus, Aspergillus fumigatus ATCC MYA-4609]
Natural substrates and products: dimethylallyl diphosphate + L-tryptophan -> diphosphate + 7-(3-methylbut-2-enyl)-L-tryptophan [Aspergillus fumigatus, Aspergillus fumigatus ATCC MYA-4609]
Substrates and products: dimethylallyl diphosphate + ardeemin fumiquinazoline -> diphosphate + (1S,4R)-4-methyl-1-[[6-(3-methylbut-2-en-1-yl)-1H-indol-3-yl]methyl]-2H-pyrazino[2,1-b]quinazoline-3,6(1H,4H)-dione + (1S,4R)-4-methyl-1-[[7-(3-methylbut-2-en-1-yl)-1H-indol-3-yl]methyl]-2H-pyrazino[2,1-b]quinazoline-3,6(1H,4H)-dione [Aspergillus fumigatus, Aspergillus fumigatus ATCC MYA-4609]; dimethylallyl diphosphate + dia,ent-ardeemin fumiquinazoline -> diphosphate + (1R,4R)-4-methyl-1-[[6-(3-methylbut-2-en-1-yl)-1H-indol-3-yl]methyl]-2H-pyrazino[2,1-b]quinazoline-3,6(1H,4H)-dione + (1R,4R)-4-methyl-1-[[7-(3-methylbut-2-en-1-yl)-1H-indol-3-yl]methyl]-2H-pyrazino[2,1-b]quinazoline-3,6(1H,4H)-dione [Aspergillus fumigatus, Aspergillus fumigatus ATCC MYA-4609]; dimethylallyl diphosphate + dia-ardeemin fumiquinazoline -> diphosphate + (1S,4S)-4-methyl-1-[[6-(3-methylbut-2-en-1-yl)-1H-indol-3-yl]methyl]-2H-pyrazino[2,1-b]quinazoline-3,6(1H,4H)-dione + (1S,4S)-4-methyl-1-[[7-(3-methylbut-2-en-1-yl)-1H-indol-3-yl]methyl]-2H-pyrazino[2,1-b]quinazoline-3,6(1H,4H)-dione [Aspergillus fumigatus]; dimethylallyl diphosphate + ent-ardeemin fumiquinazoline -> diphosphate + (1R,4S)-4-methyl-1-[[7-(3-methylbut-2-en-1-yl)-1H-indol-3-yl]methyl]-2H-pyrazino[2,1-b]quinazoline-3,6(1H,4H)-dione [Aspergillus fumigatus]; dimethylallyl diphosphate + L-tryptophan -> diphosphate + 5-(3-methylbut-2-enyl)-L-tryptophan [Aspergillus fumigatus, Aspergillus fumigatus ATCC MYA-4609]; 7-DMATS catalyzes mainly regiospecific prenylation at C-7 of analogues of ardeemin fumiquinazoline, which is also observed for its natural substrate L-tryptophan. Synthesis of ardeemin fumiquinazoline, a precursor of the multidrug resistance (MDR) export pump inhibitor ardeemin, and its stereoisomers, LC-MS analysis of reaction products, overview [Aspergillus fumigatus, Aspergillus fumigatus ATCC MYA-4609]
Metals and ions: Ca2+ (required) [Aspergillus fumigatus]
KM: 0.1 mM for ardeemin fumiquinazoline (pH 7.5, 37°C) [Aspergillus fumigatus]; 0.14 mM for ent-ardeemin fumiquinazoline (pH 7.5, 37°C) [Aspergillus fumigatus]; 0.18 mM for dia-ardeemin fumiquinazoline (pH 7.5, 37°C) [Aspergillus fumigatus]; 0.34 mM for dia,ent-ardeemin fumiquinazoline (pH 7.5, 37°C) [Aspergillus fumigatus]
kcat: 0.002 s-1 for dia,ent-ardeemin fumiquinazoline (pH 7.5, 37°C) [Aspergillus fumigatus]; 0.053 s-1 for dia-ardeemin fumiquinazoline (pH 7.5, 37°C) [Aspergillus fumigatus]; 0.059 s-1 for ent-ardeemin fumiquinazoline (pH 7.5, 37°C) [Aspergillus fumigatus]; 0.079 s-1 for ardeemin fumiquinazoline (pH 7.5, 37°C) [Aspergillus fumigatus]
Function: physiological function (the enzyme is involved in the biosynthesis of astechrome in Aspergillus fumigatus) [Aspergillus fumigatus]
pH optimum: 7.5 (assay at) [Aspergillus fumigatus]
Temperature optimum: 37 °C (assay at) [Aspergillus fumigatus]
Thermal stability: 37 °C (the purified recombinant enzyme retains 90% activity after 240 min) [Aspergillus fumigatus]
Cloning: recombinant overexpression [Aspergillus fumigatus]
Purification: recombinant enzyme [Aspergillus fumigatus]
Names used: 7-DMATS [Aspergillus fumigatus]

Fan, A.; Winkelblech, J.; Li, S.M. Impacts and perspectives of prenyltransferases of the DMATS superfamily for use in biotechnology (2015), Appl. Microbiol. Biotechnol., 99, 7399-7415.
Organisms: Aspergillus fumigatus
Protein: etpPT (Q4WYG3) (gene 7-DMATS)
Natural substrates and products: dimethylallyl diphosphate + L-tryptophan -> diphosphate + 7-(3-methylbut-2-enyl)-L-tryptophan
Substrates and products: 2-pentenyl diphosphate + L-tryptophan -> diphosphate + 5-(pent-2-enyl)-L-tryptophan (C-5 prenylation); benzyl diphosphate + L-tryptophan -> diphosphate + 5-benzyl-L-tryptophan (C-5 prenylation); dimethylallyl diphosphate + 1-methyl-DL-tryptophan -> diphosphate + 1-methyl-4-(3-methylbut-2-enyl)-DL-tryptophan; dimethylallyl diphosphate + 11-methyl-DL-tryptophan -> diphosphate + 11-methyl-4-(3-methylbut-2-enyl)-DL-tryptophan; dimethylallyl diphosphate + 3-iodo-L-tyrosine -> diphosphate + 3-iodo-4-(3-methylbut-2-enyl)-L-tyrosine (C-4 prenylation); dimethylallyl diphosphate + 4-amino-L-phenylalanine -> diphosphate + 4-amino-3-(3-methylbut-2-enyl)-L-phenylalanine (C-4 prenylation); dimethylallyl diphosphate + 4-methyl-DL-tryptophan -> diphosphate + 4-methyl-7-(3-methylbut-2-enyl)-DL-tryptophan; dimethylallyl diphosphate + 5-bromo-L-tryptophan -> diphosphate + 5-bromo-4-(3-methylbut-2-enyl)-L-tryptophan (low activity); dimethylallyl diphosphate + 5-hydroxy-L-tryptophan -> diphosphate + 5-hydroxy-4-(3-methylbut-2-enyl)-L-tryptophan; dimethylallyl diphosphate + 5-methyl-DL-tryptophan -> diphosphate + 5-methyl-4-(3-methylbut-2-enyl)-DL-tryptophan; dimethylallyl diphosphate + 6-fluoro-DL-tryptophan -> diphosphate + 6-fluoro-4-(3-methylbut-2-enyl)-DL-tryptophan; dimethylallyl diphosphate + 6-methyl-DL-tryptophan -> diphosphate + 6-methyl-4-(3-methylbut-2-enyl)-DL-tryptophan (low activity); dimethylallyl diphosphate + beta-homo-L-tryptophan -> ?; dimethylallyl diphosphate + D-tryptophan -> diphosphate + 4-(3-methylbut-2-enyl)-D-tryptophan (low activity); dimethylallyl diphosphate + DL-indole-3-lactic acid -> ?; dimethylallyl diphosphate + indole-3-propionic acid -> ?; dimethylallyl diphosphate + L-abrine -> ?; dimethylallyl diphosphate + L-o-tyrosine -> diphosphate + 4-(3-methylbut-2-enyl)-L-o-tyrosine (C-4 prenylation; product: 4-dimethylallyl-L-o-tyrosine); dimethylallyl diphosphate + N-acetyl-DL-tryptophan -> diphosphate + N-acetyl-4-(3-methylbut-2-enyl)-DL-tryptophan; methylallyl diphosphate + L-tryptophan -> diphosphate + 4-(but-2-enyl)-L-tryptophan (C-4 and C-5 prenylation); methylallyl diphosphate + L-tryptophan -> diphosphate + 5-(but-2-enyl)-L-tryptophan (C-4 and C-5 prenylation); no activity with 7-methyl-DL-tryptophan, alpha-methyl-L-tyrosine, L-m-tyrosine, and D-tyrosine. The enzyme is also active with hydroxynaphthalenes which it prenylates at C-4 or C-1, overview
Function: evolution (the enzyme is part of the DMATS superfamily)
Cloning: recombinant enzyme overexpression
Purification: recombinant enzyme
Names used: 7-DMATS

Miyamoto, K.; Ishikawa, F.; Nakamura, S.; Hayashi, Y.; Nakanishi, I.; Kakeya, H. A 7-dimethylallyl tryptophan synthase from a fungal Neosartorya sp.: biochemical characterization and structural insight into the regioselective prenylation (2014), Bioorg. Med. Chem., 22, 2517-2528.
Organisms: Neosartorya sp.
Reaction and mechanism: dimethylallyl diphosphate + L-tryptophan = diphosphate + 7-(3-methylbut-2-enyl)-L-tryptophan (catalytic reaction mechanism involving Glu138, overview)
Natural substrates and products: dimethylallyl diphosphate + L-tryptophan -> diphosphate + 7-(3-methylbut-2-enyl)-L-tryptophan
Substrates and products: dimethylallyl diphosphate + 4-methyl-DL-tryptophan -> diphosphate + 7-(3-methylbut-2-enyl)-4-methyl-DL-tryptophan; dimethylallyl diphosphate + 5-methoxy-DL-tryptophan -> diphosphate + 7-(3-methylbut-2-enyl)-5-methoxy-DL-tryptophan; dimethylallyl diphosphate + 5-methyl-DL-tryptophan -> diphosphate + 7-(3-methylbut-2-enyl)-5-methyl-DL-tryptophan; dimethylallyl diphosphate + 6-methyl-DL-tryptophan -> diphosphate + 7-(3-methylbut-2-enyl)-6-methyl-DL-tryptophan; dimethylallyl diphosphate + L-abrine -> diphosphate + ?; dimethylallyl diphosphate + L-tryptophan methyl ester -> diphosphate + 7-(3-methylbut-2-enyl)-L-tryptophan methyl ester; dimethylallyl diphosphate + N-acetyl-DL-tryptophan -> diphosphate + 7-(3-methylbut-2-enyl)-N-acetyl-DL-tryptophan; dimethylallyl diphosphate + tryptamine -> diphosphate + 7-(3-methylbut-2-enyl)-tryptamine; 7-DMATSNeo accepts not only L-tryptophan but also simple indole derivatives as substrates. The retention of the amino group of L-tryptophan appears to be an essential factor for molecular recognition by 7-DMATSNeo. No or poor activity with D-tryptophan, 5-hydroxy-L-tryptophan, indole-3-propionic acid, indole-3-pyruvic acid, DL-indole-3-lactic acid, glycyl-L-tryptophan, and cyclo(glycyl-L-tryptophan). No activity with 5-hydoroxy-L-tryptophan, 7-methyl-DL-tryptophan, 6-fluoro-DL-tryptophan, and 1-methyl-DL-tryptophan. Mass spectrometric product identification and analysis, overview
Metals and ions: Ca2+ (required); Mg2+ (required)
KM: Michaelis-Menten kinetics; 0.052 mM for dimethylallyl diphosphate (pH 7.5, 37°C, recombinant enzyme); 0.081 mM for L-abrine (pH 7.5, 37°C, recombinant enzyme); 0.238 mM for L-tryptophan (pH 7.5, 37°C, recombinant enzyme); 0.416 mM for 5-methyl-DL-tryptophan (pH 7.5, 37°C, recombinant enzyme); 2.876 mM for L-tryptophan methyl ester (pH 7.5, 37°C, recombinant enzyme)
kcat: 0.043 s-1 for L-abrine (pH 7.5, 37°C, recombinant enzyme); 0.092 s-1 for dimethylallyl diphosphate (pH 7.5, 37°C, recombinant enzyme); 0.108 s-1 for L-tryptophan (pH 7.5, 37°C, recombinant enzyme); 0.112 s-1 for L-tryptophan methyl ester (pH 7.5, 37°C, recombinant enzyme); 0.125 s-1 for 5-methyl-DL-tryptophan (pH 7.5, 37°C, recombinant enzyme)
kcat/KM: 0.038 mM-1 s-1 for L-tryptophan methyl ester (pH 7.5, 37°C, recombinant enzyme); 0.3 mM-1 s-1 for 5-methyl-DL-tryptophan (pH 7.5, 37°C, recombinant enzyme); 0.47 mM-1 s-1 for L-tryptophan (pH 7.5, 37°C, recombinant enzyme); 0.542 mM-1 s-1 for L-abrine (pH 7.5, 37°C, recombinant enzyme); 1.76 mM-1 s-1 for dimethylallyl diphosphate (pH 7.5, 37°C, recombinant enzyme)
Function: analysis of the structural basis of the regioselective prenylation of L-tryptophan at the C7 position by comparison of the three-dimensional structural models of 7-DMATSNeo with FgaPT2 (4-DMATS), EC 2.5.1.34, from Aspergillus fumigatus. Construction of three-dimensional structural models of 7 DMATSNeo and FgaPT2 (4-DMATS). Docking studies of potential substrates, overview. Residues F129, L130, E138, F226, F243 are involved in binding of L-tryptophan, residue Y393 is involved in stabilization of the allylic cation via cation-Pi interactions. Residues R154, K239, Y241, R311, K313, K391, Y393, K454, and Y460 are involved in diphosphate coordination
Subunits: x * 50000, about, recombinant His6-tagged enzyme, SDS-PAGE, x * 53000, about, sequence calculation
Molecular weight: 50000 Da; 53000 Da
pH optimum: 7.5 (assay at)
Temperature optimum: 37 °C (assay at)
Cloning: DNA and amino acid sequence determination and analysis, sequence comparisons, recombinant expression of His6-tagged enzyme in Escherichia coli strain XL-1 Blue MRF' from vector pQE30-dmatsNeo
Purification: recombinant His6-tagged enzyme from Escherichia coli strain XL-1 Blue MRF' by nickel affinity chromatography to homogeneity
Names used: 7-dimethylallyl tryptophan synthase; 7-DMATS; 7-DMATSNeo